betaxanthin biosynthesis (via dopamine)

Organisms with evidence: Glycyrrhiza echinata, Caryophyllales
Source: PlantCyc 17.0

Steps:
1. H+ + L-dopa => dopamine + CO2 (EC 4.1.1.28; RXN66-221)
   enzyme: dopa decarboxylase [Papaver somniferum], encoded by TYDC2; evidence: PMID 7929401, 7766394, 12242361. Note: The cDNA encoding a tyrosine/dopa decarboxylase (TYDC2) has been identified in Papaver somniferum and partially characterized. TYDC2 represents a member of two isoform gene subclasses (compare TYDC1) that differ in more than 25% of the amino acid sequence but express a very similar catalytic activity. The molecular function of dopa decarboxylase has been confirmed by recombinant expression of the enzyme in E. coli. Although the dopa decarboxylase is involved in the restricted biosynthesis of isoquinoline alkaloids for certain plant families (see also secologanin and strictosidine biosynthesis) TYDC activities are widely found across the plant kingdom (Facchini et al. 1995 - 7766394). The TYDC2 gene was mostly expressed in stems of Papaver somniferum in contrast to TYDC1 being expressed in roots. TYDC2 accepted both tyrosine and dopa and converted them with equal efficiency to tyramine and dopamine, respectively. However, TYDC2 showed a somewhat lower specific activity than TYDC1 resulting in a lower accumulation of both products when expressed in bacterial cultures.
   enzyme: dopa decarboxylase [Papaver somniferum], encoded by TYDC1. Note: Tyrosine/dopa decarboxylase (TYDC) is encoded by a family of 10-15 genes in Opium poppy. Although the genes are differentially expressed in tissue and temporal manners, the catalytic activities of the different isoforms are similar. TYDC1, TYDC2 and TYDC5 expressed in E.coli have specific enzymatic activities towards dopa and tyrosine, whereas tryptophan and phenylalanine are not accepted. In poppy plants, the highest transcripts level and enzyme activities are in mature roots.
2. dopamine + betalamate => miraxanthin V + H2O + H+ (EC 3.5.99; RXN-8486; spontaneous)

Genes (2): TYDC2, TYDC1

Identifier: PWY-5403
Pathway class: Betalaine Alkaloid Biosynthesis
Part of: superpathway of betalain biosynthesis
Linked pathways: dopamine -> betacyanin biosynthesis (via dopamine); L-dopa -> betalamic acid biosynthesis
Expected taxonomic range: Fungi; Caryophyllales
References: PMID 12620337, 16212790, 11261575, 15231409, 7929401, 12242361

Summary:
General background: Betaxanthins represent a subclass of betalains, the nitrogen-containing compounds that replace the anthocyanins in the order of Caryophyllales and some higher fungi [PMID 12620337] [PMID 16212790]. These pigments are biosynthesized by the condensation of betalamic acid (betalamic acid biosynthesis) and amino acids/amines forming a Schiff-base that causes the yellow to orange colors (λ max 470-486 nm). About the pathway: The first enzymatic step in the pathway is the decarboxylation of the aromatic amino acid DOPA to form the corresponding amine, dopamine. An enzyme, dopa decarboxylase (TYDC), capable of catalyzing this reaction has been isolated from Papaver somniferum [PMID 7929401] [PMID 12242361] and its molecular function has been confirmed by heterologous expression in E. coli. But, no comparable enzyme has been characterized within the Caryophyllaceae to date. The second step of the pathway represents another example of the spontaneous condensation of an amine (compare betaxanthin biosynthesis), i.e. dopamine with betalamic acid forming miraxanthin V that has been described in the literature [PMID 12620337] [PMID 11261575] [PMID 15231409].
